PPP3CB (Homo sapiens): relations recorded in Comparative Toxicogenomics Database
Gene-to-gene relations here were derived automatically, often by joining two papers through a shared chemical. They need not mean that one gene acts on the other.

PPP3CB changes the state of DNM1L [PMID 31830493]; MAP1LC3A [PMID 29650965].
PPP3CB is affected by 17beta-estradiol [PMID 34023961]; 2,3,7,8-tetrachlorodibenzodioxine [PMID 11007951, 21215274]; 2-methylcholine [PMID 21179406]; Arsenic Trioxide [PMID 20138156]; Glyphosate [PMID 17984146]; T-2 toxin [PMID 34581912]; Verapamil [PMID 34023961]; aflatoxin B1 [PMID 27153756]; aristolochic acid A [PMID 33212167]; atrazine [PMID 22378314]; benzene [PMID 16188087]; bisphenol A [PMID 29275510, 31601247, 31830493]; bisphenol F [PMID 31601247, 34023961]; calcitriol [PMID 16002434]; cisplatin [PMID 16803524]; cobalt dichloride [PMID 19320972, 19376846]; copper(II) sulfate [PMID 19549813]; cycloheximide [PMID 11007951]; cyclosporin A [PMID 25562108, 34023961]; dexamethasone [PMID 12782123]; doxorubicin [PMID 29803840]; ethyl methanesulfonate [PMID 23649840]; formaldehyde [PMID 23649840]; fulvestrant [PMID 31601247]; irinotecan [PMID 15956246].
PPP3CB is affected by ivermectin [PMID 32959892]; methyl methanesulfonate [PMID 23649840]; ochratoxin A [PMID 19287073, 22124623]; paracetamol [PMID 25704631]; potassium dichromate [PMID 11678601]; theophylline [PMID 16083514]; tunicamycin [PMID 20138156]; valproic acid [PMID 23179753, 25979313, 29154799].